rhizosphere induced protein
KEGG ortholog K20269
Symbol: rhiB

[Pathways]
  Quorum sensing (map02024)

[Cross-references]
  COG: COG4675

[References]
  Cubo MT et al. Molecular characterization and regulation of the rhizosphere-expressed genes rhiABCR that can influence nodulation by Rhizobium leguminosarum biovar viciae. J Bacteriol 174:4026-35 (1992) PMID:1597418
